Reaction: Cholesterol-Ester-Cis-Vac (MNXM1092260) + H2O (WATER) = cholesterol (MNXM726122) + vaccenic acid (MNXM739463)
Not balanced or not checked.
Compounds:
- Cholesterol-Ester-Cis-Vac (MNXM1092260; biggM:M01489)
- H2O (WATER; mnx:WATER), H2O, charge 0, SMILES [H]O[H]
- cholesterol (MNXM726122; chebi:16113), C27H46O, charge 0, SMILES CC(C)CCC[C@@H](C)[C@H]1CC[C@H]2[C@@H]3CC=C4C[C@@H](O)CC[C@]4(C)[C@H]3CC[C@]12C
- vaccenic acid (MNXM739463; chebi:36023), C18H34O2, charge 0, SMILES CCCCCCC=CCCCCCCCCCC(=O)O

The same reaction in each source database:
- BiGG: H+ + Chsterol c + Vaccenic acid = H2O H2O + Cholesterol-Ester-Cis-Vac

Names: Steryl-Ester Acylhydrolase

Source identifiers: BiGG HMR_3699
MetaNetX MNXR158778
